SHP2 signaling
Source: NCI Pathway Interaction Database, through Pathway Commons. Organism: Homo sapiens.
These relations were computed from reaction records, so a cited paper may support only one of the underlying steps.

Binary relations derived from the pathway's reactions:
- GTP affects GAB2, GRB2, IL2, IL2RA, IL2RB, IL2RG, JAK1, JAK3, PTPN11, SHC1, SOS1 [PMID 1655887, 7509794, 8025955, 9029085, 9973481, 10849428 and 1 more]; LCK [PMID 1655887, 2470098, 7509794, 8025955, 8642247, 9029085 and 17 more]; PIK3CA [PMID 1375946, 1381348, 1655887, 1718989, 7499247, 7509794 and 56 more]; PIK3R1 [PMID 1375946, 1381348, 1655887, 1718989, 7499247, 7509794 and 62 more].
- AFDN changes the state of PDGFB [PMID 7545675, 11896619, 17971444].
- Each of BDNF, NTF4, NTRK2 changes the state of FRS2 [PMID 7657612, 8155326, 8226808, 9182757, 9632781, 10092678 and 5 more]; FRS3 [PMID 7657612, 8155326, 8226808, 9182757, 9632781, 10092678 and 3 more]; PTPN11 [PMID 9632781, 11278445, 16697063].
- Each of EGF, EGFR, GNAI1, GNAI3 changes the state of PTPN11 [PMID 11134009].
- GAB1 changes the state of CTNNA1, CTNNB1 [PMID 10376602, 10376603, 10908731, 11029009, 11029403, 11044445 and 14 more]; PRKG1 [PMID 10376602, 10376603, 10908731, 11029009, 11029403, 11044445 and 14 more]; PTPN11 [PMID 11134009].
- Each of GAB2, IL2, IL2RA, IL2RB, IL2RG, JAK3, LCK, PIK3CA, PIK3R1 changes the state of MAP2K1, MAP2K2 [PMID 7760801, 7935374, 8394352, 10962581, 12543077].
- GRB2 changes the state of HRAS [PMID 1371879, 1377053, 1379346, 1460037, 1532814, 1549362 and 247 more]; KRAS [PMID 1371879, 1377053, 1460037, 1532814, 1569084, 1604323 and 143 more]; MAP2K1 [PMID 1330321, 7731720, 7760801, 7935374, 7992057, 8248196 and 21 more]; MAP2K2 [PMID 7760801, 7935374, 8394352, 10962581, 12543077]; NRAS [PMID 1371879, 1377053, 1379346, 1460037, 1532814, 1569084 and 142 more]; PTPN11 [PMID 11134009].
- Each of HSP90AA1, HSP90AB1, NOS2, NOS3 changes the state of CTNNA1, CTNNB1 [PMID 10376602, 10376603, 10908731, 11029009, 11029403, 11044445 and 14 more]; PRKG1 [PMID 10376602, 10376603, 10908731, 11029009, 11029403, 11044445 and 14 more].
- Each of IFNG, IFNGR1 changes the state of PTPN11 [PMID 12270932].
- Each of IL6, IL6R, IL6ST changes the state of PTPN11 [PMID 7513703, 7642582, 8505282, 8662827, 9285712, 9794795 and 4 more].
- JAK1 changes the state of MAP2K1 [PMID 7760801, 7871433, 7935374, 8388392, 8394352, 8934572 and 7 more]; MAP2K2 [PMID 7760801, 7935374, 8388392, 8394352, 10962581, 12543077]; PTPN11 [PMID 7513703, 7642582, 8505282, 8662827, 9285712, 9794795 and 5 more].
- JAK2 changes the state of PTPN11 [PMID 8598196, 8943354, 9009077, 9062191, 9285712, 9600917 and 6 more].
- KDR changes the state of GAB1 [PMID 1374684, 1381348, 2466336, 2833705, 7543144, 7624799 and 117 more]; NOS3, PRKACA, PTPN11 [PMID 21282639].
- Each of NGF, NTF3, NTRK1, NTRK3 changes the state of FRS2, FRS3 [PMID 7657612, 8155326, 8226808, 9182757, 9632781, 10092678 and 3 more]; PTPN11 [PMID 9632781, 11278445, 16697063].
- PDGFB changes the state of HRAS [PMID 1371879, 1377053, 1379346, 1549362, 1569084, 1652056 and 212 more]; KRAS [PMID 1371879, 1377053, 1569084, 1708307, 1721591, 1898771 and 128 more]; NRAS [PMID 1371879, 1377053, 1379346, 1569084, 1708307, 1721591 and 136 more].
- PDGFRB changes the state of HRAS [PMID 1371879, 1377053, 1379346, 1549362, 1569084, 1652056 and 214 more]; KRAS [PMID 1371879, 1377053, 1569084, 1708307, 1721591, 1898771 and 128 more]; NRAS [PMID 1371879, 1377053, 1379346, 1569084, 1708307, 1721591 and 136 more].
- PRKACA changes the state of CTNNA1 [PMID 10376602, 10376603, 10908731, 11029009, 11029403, 11044445 and 14 more]; CTNNB1 [PMID 9065402, 10376602, 10376603, 10908731, 11029009, 11029403 and 185 more]; PRKG1 [PMID 10376602, 10376603, 10908731, 11029009, 11029403, 11044445 and 14 more].
- PTPN11 changes the state of CTNNA1, CTNNB1 [PMID 10376602, 10376603, 10908731, 11029009, 11029403, 11044445 and 14 more]; EGF, EGFR [PMID 9642214, 10411909, 12024020, 14560030, 15574420]; GAB1 [PMID 1374684, 1381348, 1652056, 2466336, 2833705, 7543144 and 152 more]; GNAI1, GNAI3 [PMID 12024020, 15574420]; GRB2 [PMID 1374684, 1381348, 2466336, 2833705, 7543144, 7624799 and 146 more]; HRAS [PMID 1371879, 1377053, 1549362, 1569084, 1604323, 1652056 and 177 more]; KRAS [PMID 1371879, 1377053, 1569084, 1604323, 1721591, 1898771 and 122 more]; MAP2K1 [PMID 7760801, 7871433, 7935374, 8388392, 8394352, 8934572 and 7 more]; MAP2K2 [PMID 7760801, 7935374, 8388392, 8394352, 10962581, 12543077]; NRAS [PMID 1371879, 1377053, 1569084, 1604323, 1721591, 1898771 and 118 more]; PDGFB [PMID 7545675, 11896619, 17971444]; PRKG1 [PMID 10376602, 10376603, 10908731, 11029009, 11029403, 11044445 and 14 more].
- SHC1 changes the state of HRAS [PMID 1371879, 1377053, 1379346, 1460037, 1532814, 1549362 and 245 more]; KRAS [PMID 1371879, 1377053, 1460037, 1532814, 1569084, 1604323 and 135 more]; MAP2K1 [PMID 1330321, 7731720, 7760801, 7935374, 7992057, 8248196 and 21 more]; MAP2K2 [PMID 7760801, 7935374, 8394352, 10962581, 12543077]; NRAS [PMID 1371879, 1377053, 1460037, 1532814, 1569084, 1604323 and 131 more].
- SOS1 changes the state of HRAS [PMID 1371879, 1377053, 1379346, 1460037, 1532814, 1549362 and 261 more]; KRAS [PMID 1371879, 1377053, 1460037, 1532814, 1569084, 1604323 and 153 more]; MAP2K1 [PMID 7760801, 7935374, 8394352, 8631303, 9560161, 9765155 and 5 more]; MAP2K2 [PMID 7760801, 7935374, 8394352, 10962581, 12543077]; NRAS [PMID 1371879, 1377053, 1460037, 1532814, 1569084, 1604323 and 150 more].
- VEGFA changes the state of GAB1 [PMID 1374684, 1381348, 2466336, 2833705, 7543144, 7624799 and 117 more]; NOS3 [PMID 19105596, 21282639, 31162603]; PRKACA, PTPN11 [PMID 21282639].
- AFDN controls phosphorylation of PDGFRB [PMID 7545675, 11896619, 17971444].
- Each of BDNF, NGF, NTF3, NTF4, NTRK1, NTRK2, NTRK3 controls phosphorylation of PTPN11 [PMID 9632781, 16697063].
- Each of IFNG, IFNGR1 controls phosphorylation of PTPN11 [PMID 12270932].
- Each of IGF1, IGF1R, IL6, IL6R, IL6ST, IRS1, LMO4 controls phosphorylation of PTPN11 [PMID 7513703, 7642582, 8505282, 8662827, 9794795, 12754506].
- JAK1 controls phosphorylation of PTPN11 [PMID 7513703, 7642582, 8505282, 8662827, 9794795, 12270932 and 1 more].
- JAK2 controls phosphorylation of PTPN11 [PMID 8598196, 10991949, 12270932].
- Each of PDGFB, PDGFRB controls phosphorylation of PAG1 [PMID 14967142].
- PTPN11 controls phosphorylation of ARHGAP35 [PMID 11114521, 15169898, 18198190]; EGFR [PMID 9642214, 10411909, 14560030]; GAB1 [PMID 12024020, 12941962, 15574420, 19881549]; PAG1 [PMID 14967142]; PDGFRB [PMID 7545675, 11896619, 17971444, 18483217].
- L-arginine is consumed under control of GAB1, HSP90AA1, HSP90AB1, NOS2, NOS3, PRKACA, PTPN11 [PMID 10376602, 10376603, 10908731, 11029009, 11029403, 11044445 and 13 more].
- L-arginine is used to produce L-citrulline, nitric oxide [PMID 10376602, 10376603, 10908731, 11029009, 11029403, 11044445 and 13 more].
- Each of GAB1, HSP90AB1, PRKACA, PTPN11 controls production of L-citrulline, nitric oxide [PMID 10376602, 10376603, 10908731, 11029009, 11029403, 11044445 and 13 more].
- HSP90AA1 controls production of L-citrulline [PMID 10376602, 10376603, 10908731, 11029009, 11029403, 11044445 and 13 more]; nitric oxide [PMID 7526779, 8782602, 9173876, 10376602, 10376603, 10908731 and 22 more].
- NOS2 controls production of L-citrulline [PMID 10376602, 10376603, 10908731, 11029009, 11029403, 11044445 and 13 more]; nitric oxide [PMID 7526779, 7692964, 8782602, 8910438, 8975779, 9173876 and 89 more].
- NOS3 controls production of L-citrulline [PMID 7545544, 7558036, 10376602, 10376603, 10908731, 11029009 and 15 more]; nitric oxide [PMID 7515611, 7526779, 7545544, 7558036, 8782602, 9173876 and 42 more].
- Found in complexes with one another: GAB2, GRB2, IL2, IL2RA, IL2RB, IL2RG, JAK1, JAK3, LCK, PIK3CA, PIK3R1, PTPN11, SHC1, SOS1 [PMID 2303462, 7556090, 8112292, 8943348, 9489702, 9716598 and 29 more].
- Found in complexes with one another: FGFR2, FGFR3, FRS2, GAB1, GRB2, PTPN11, SDC2 [PMID 10871282, 15689573].
- Found in complexes with one another: GRB2, PDGFB, PDGFRB, PTPN11, SOS1 [PMID 7679113, 11331882, 14681455, 15207811, 18483217].
- Found in complexes with one another: GAB1, NOS3, PRKACA, PTPN11.
- Found in complexes with one another: ANGPT1, PTPN11, TEK.
- Found in complexes with one another: AFDN, PTPN11.
- Found in complexes with one another: FRS3, PTPN11.
- Found in complexes with one another: PTPN11, STAT1.
- Found in complexes with one another: EGF, EGFR, GAB1, GRB2 [PMID 15782196].
- Found in complexes with one another: IL6, IL6R, IL6ST, JAK1, LMO4 [PMID 10857556, 12039028, 12040185, 12773095, 15541651, 15561601 and 1 more].
- Found in complexes with one another: IFNG, IFNGR1, JAK1, JAK2 [PMID 10857556, 12039028, 12040185, 12773095, 14564341, 15541651 and 2 more].
- Found in complexes with one another: EGF, EGFR, GAB1, GNAI1, GNAI3.
- Found in complexes with one another: IGF1, IGF1R, IRS1 [PMID 16621671].
- Found in complexes with one another: BDNF, NTRK2.
- Found in complexes with one another: NTF4, NTRK2.
- Found in complexes with one another: KDR, VEGFA [PMID 13678960].
- Found in complexes with one another: NGF, NTRK1 [PMID 10490030].
- Found in complexes with one another: NTF3, NTRK3.

Genes (64): AFDN, ANGPT1, ARHGAP35, BDNF, CTNNA1, CTNNB1, EGF, EGFR, FGFR2, FGFR3, FRS2, FRS3, GAB1, GAB2, GNAI1, GNAI3, GRB2, HRAS, HSP90AA1, HSP90AB1, IFNG, IFNGR1, IGF1, IGF1R, IL2, IL2RA, IL2RB, IL2RG, IL6, IL6R, IL6ST, IRS1, JAK1, JAK2, JAK3, KDR, KRAS, LCK, LMO4, MAP2K1, MAP2K2, NGF, NOS2, NOS3, NRAS, NTF3, NTF4, NTRK1, NTRK2, NTRK3, PAG1, PDGFB, PDGFRB, PIK3CA, PIK3R1, PRKACA, PRKG1, PTPN11, SDC2, SHC1, SOS1, STAT1, TEK, VEGFA
Small molecules (4): GTP; L-arginine; L-citrulline; nitric oxide